Possible mechanisms of actions of Rg1 in ER positive cells
Ginsenoside Rg1 activates ligand-independent estrogenic effects via rapid estrogen receptor signaling pathway. Quan-Gui Gao, et al. J Ginseng Res. 2019 Oct;43(4):527-538. PMC6823751, Fig. 8

Possible mechanisms of actions of Rg1 in ER positive cells. Rg1 (1) activates the recruitment of ERα to plasma membrane via the formation of signalsome containing caveolin, Shc, MNAR, IGFR, and c-Src and induces an increase in intracellular Ca mobilization; (2) activates GPER–EGFR cross talk and induces an increase in intracellular cAMP; and (3) leads to an increase in MEK1/2 phosphorylation and ERα phosphorylation at Ser118, followed by an induction of ERE-dependent transcription and finally the exertion of estrogenic effects.
